Subunit: TRAPPC6B
Organism: Homo sapiens

Complexes listed under this subunit:
1. TRAPPC6B x2 [PDB; PDB:2bjn]